Automatic matches of the figure's words to Homo sapiens gene names (unchecked): ATF4, XBP1, ATF6, SP2, SP1
Automatic matches of the figure's words to Mus musculus gene names (unchecked): Atf4, Xbp1, Atf6, Sp2, Sp1

Caption: ARS promotes angiogenesis through an unfolded protein response pathwayDefects in TARS and IARS lead to endoplasmic reticulum stress and activate the unfolded protein response pathway. The unfolded protein response genes ATF4, ATF6, X-box protein 1 (XBP1), and VEGFA were upregulated in TARSy58 and IARSy68 mutants.
Paper: The regulatory roles of aminoacyl-tRNA synthetase in cardiovascular disease. Yulin Zou, et al. Mol Ther Nucleic Acids. 2021 Sep 3;25:372-387. PMC8399643, F3
Pathway figure: Regulatory roles of aminoacyl-tRNA synthetase in cardiovascular disease
